A biochemical reaction

[Equation]
S-Adenosyl-L-methionine + 3-Hexaprenyl-4,5-dihydroxybenzoate <=> S-Adenosyl-L-homocysteine + 3-Hexaprenyl-4-hydroxy-5-methoxybenzoate + H+

[Compounds]
S-Adenosyl-L-methionine (C00019, C15H22N6O5S)
S-Adenosyl-L-homocysteine (C00021, C14H20N6O5S)
H+ (C00080, H)
3-Hexaprenyl-4,5-dihydroxybenzoate (C05200, C37H54O4)
3-Hexaprenyl-4-hydroxy-5-methoxybenzoate (C05313, C38H56O4)

[Substrate-product pairs]
S-Adenosyl-L-methionine / S-Adenosyl-L-homocysteine (RC00003)
3-Hexaprenyl-4,5-dihydroxybenzoate / 3-Hexaprenyl-4-hydroxy-5-methoxybenzoate (RC00392)

This reaction is S-adenosyl-L-methionine:3-hexaprenyl-4,5-dihydroxylate O-methyltransferase.
KEGG reaction R04711

[Enzymes]
polyprenyldihydroxybenzoate methyltransferase (EC 2.1.1.114)

[Orthologs]
polyprenyldihydroxybenzoate methyltransferase / 3-demethylubiquinol 3-O-methyltransferase (COQ3, K00591): human COQ3; budding yeast COQ3; Arabidopsis COQ3

[Comment]
Coq3

[Cross-references]
RHEA: 14124
